Regulon: MET32 regulon
Organism: Saccharomyces cerevisiae S288c
Source: YEASTRACT+ (part 2 of 2)
Targets: 5170 genes: 415 with DNA binding evidence, 5099 with expression evidence, 344 with both
Sign: positive means that the factor raises the gene's expression
Systematic name: YDR253C
Product: Met32p

RRM3, ERC1, YHR033W, PIH1, NEL1, BRL1, PUT2, RRF1, MSC7, VMA10, BCD1, SRB2, NCP1, DOG1, DDE1, INM1, YHK8, FSH1, YHR049C-A, SMF2, COX6, CIC1, CUP1-1, YHR054C, CUP1-2,
CPR2, MED6, FYV4, VMA22, GIC1, RPP1, PAN5, RRP3, SSF1, HTD2, RRP4, TRM5, PCL5, ERG7, NOP10, OSH3, QNS1, PPE1, PTC7, NMD2, YHR078W, IRE1, SAE3, LAM4, LRP1,
KSP1, STE12, IPI1, NAM8, RPF1, GAR1, YNG2, MSR1, HXT4, AHT1, YHR095W, HXT5, PAL2, SFB3, TRA1, BIG1, KIC1, SBE22, GRE3, YPT35, CDC12, GGA2, CTM1, UBA4, APE4,
BZZ1, DMA1, COX23, TOM71, MSH1, EPT1, NDT80, YHR125W, ANS1, YHS7, FUR1, YHR130C, YHR131C, ECM14, IGO2, WSS1, YCK1, ARO9, YHR138C, SPS100, YHR140W, RPL42B, DSE2, RPC10, DCD1,
YHR145C, CRP1, MRPL6, SKG6, PEX28, MTC6, SPO16, RTT107, LAM1, LIN1, REC104, KEL1, TDA11, PEX18, YAP1801, MPC2, SOL3, DNA2, PRP8, CDC23, THP2, MTG2, DBP8, NMD3, ATG7,
SPC97, YHR173C, ENO2, FMO1, ROF1, STB5, YHR180W, SVP26, RGD3, GND1, KOG1, IKI1, PTH1, ERG9, CTF8, LNP1, MDM31, NVJ1, UTP9, RIX1, AIM18, RPN10, PPX1, SMN1, RPS4B,
MNL1, SET5, BAT1, CRG1, YHR210C, FLO5, YHR212C, YHR213W, YHR214W, YHR214W-A, PHO12, YHR217C, YHR218W, YHR219W, YIL177C, PAU14, YIL175W, YIL174W, VTH1, IMA3, CSS1, SDL1, SOA1, YIL163C, SUC2,
SMU2, POT1, BNR1, AIM20, COA1, UBP7, RRD1, VPR1, ESL1, MCM10, MLP2, RPL40A, ATG32, PAN6, NDC80, SSL2, CCT2, YIL141W, REV7, TPM2, TMA108, OM45, VHS2, FLX1, CSM2,
FKH1, ASG1, TAO3, RRT14, STH1, AYR1, POG1, QDR2, QDR1, RPI1, RHO3, PRM5, HIS5, NUP159, POR2, SDP1, HOS4, COX5B, HPM1, YIL108W, MOB1, SLM1, SHQ1, YIL102C, XBP1,
YIL100W, SGA1, FMC1, FYV10, BMT5, PRK1, LYS12, RSM25, YIL092W, UTP25, ICE2, YIL089W, AVT7, AIM19, YIL086C, KTR7, AIR1, THS1, RCI37, SEC28, RPN2, SER33, SPO22, HOP1, MAM33,
RPS24B, SEC6, YIL067C, RNR3, FIS1, EFM4, YRB2, ARC15, SNP1, YIL060W, YIL059C, YIL058W, RGI2, VHR1, YIL055C, YIL054W, GPP1, RPL34B, PCL7, DFG10, NEO1, SYG1, MET30, PIG2, AGE2,
CBR1, PKP1, GVP36, APQ12, TED1, NOT3, PRM2, CST6, CKA1, CAP2, BCY1, YIL032C, ULP2, SSM4, EMA17, YIL028W, EMC5, IRR1, YIL025C, ATG45, YKE4, TIM44, HIS6, FAF1, RPL2B,
SNL1, BAR1, PDR11, TIR3, DOT5, EST3, FAA3, URM1, NAS2, EPS1, BET1, INP51, SGN1, DJP1, IST3, PAN1, EGH1, PRI1, MSL1, DSN1, STS1, SQT1, GAT4, VLD1, RPR2,
YIR016W, MET28, YAP5, FLO11, YIR020C, DAL81, INA22, MND2, YVH1, DAL1, DAL4, DAL2, DCG1, DAL7, DAL3, MGA2, LYS1, IRC24, HYR1, GTT1, YPS6, YIR040C, PAU15, YIR042C, YIR044C,
YJL225C, PAU1, VTH2, IMA4, HXT9, YJL218W, REE1, IMA5, YJL215C, HXT8, YJL213W, OPT1, YJL211C, PEX2, CBP1, NUC1, LAA1, YJL206C, NCE101, RCY1, PRP21, YJL202C, ECM25, ACO2, MBB1,
PHO90, UBP12, ELO1, CDC6, YJL193W, SOP4, RPS14B, RPS22A, RPL39, BUD19, SWE1, MNN5, ATG36, GON7, MNN11, YJL182C, RBH1, ATP12, PFD1, ATG27, RPL17B, SWI3, YJL175W, KRE9, RFA3,
YJL169W, SET2, ERG20, QCR8, HAL5, TPK1, JJJ2, FMP33, PIR5, HSP150, CIS3, FAR1, SSY5, FBP26, VPS35, SNA3, YJL150W, RPA34, IDS2, SFH5, ROQ1, TIM17, RPB4, YUR1, TIF2,
GLG2, LCB3, MRS3, YJL132W, AIM23, URA2, TRK1, PBS2, SPT10, NIT2, LSM1, MTC1, ALB1, RPE1, YJL120W, YJL119C, PHO86, ASF1, MDV1, CCT7, GZF3, UTP10, PRM10, YJL107C, IME2,
SET4, PAM16, GSM1, MEF2, GSH1, LSB6, CHS6, SAP185, PHS1, MRPL49, YJL028W, RNR2, PET130, YJL022W, BBC1, MPS3, YJL017W, TPH3, YJL015C, CCT3, MAD3, VTC4, RPC17, NOP9, YJL009W,
CCT8, YJL007C, CYR1, SYS1, COX16, OST1, AVT1, MPP10, MRX12, SAG1, POL31, SUI2, MHO1, TDH2, MET3, SPC1, CAL4, PEX39, GPI14, YJR015W, ILV3, ESS1, YJR018W, TES1, YJR020W,
REC107, YJR023C, MDE1, BNA1, RBH2, GEA1, CPR7, RAV1, RAD26, HUL4, YJR037W, YJR038C, MLO127, URB2, NUP85, POL32, VPS55, TAH11, ANB1, UTR1, ISY1, OSM1, RAD7, BFA1, KCH1,
HIT1, CDC8, APS2, PTK2, CBF1, MNN14, NTA1, CCT5, ARP3, TOR1, YAE1, RFC2, HAM1, LIA1, YJR071W, NPA3, OPI3, MOG1, HOC1, CDC11, MIR1, YJR079W, AIM24, EAF6, ACF4,
YJR084W, TMH11, STE18, YJR087W, EMC2, BIR1, GRR1, JSN1, BUD4, FIP1, RPL43B, SFC1, YJR096W, JJJ3, YJR098C, YUH1, AIM25, RSM26, VPS25, URA8, SOD1, ADO1, ECM27, LIH1, CPA2,
YMR1, PXP2, NNF1, RSM7, YJR114W, YJR115W, TDA4, STE24, ILM1, JHD2, DMO1, ATP2, YJR124C, VPS70, RSF2, EFM3, STR2, MNS1, NMD5, XPT1, SGM1, MCM22, TIM8, TTI2, MET5,
IML1, HOM6, IPA1, YJR142W, PMT4, MGM101, RPS4A, YJR146W, BAT2, DAN1, DAN4, PGU1, YJR154W, AAD10, THI11, YJR157W, HXT16, SOR1, MPH3, COS5, YKL225W, PAU16, YKL222C, MCH2, FRE2,
COS9, SRY1, JEN1, URA1, OXP1, YRA2, DOA1, SAC1, TRP3, UBA1, STE6, CBT1, EMC3, LOS1, EAP1, TOR2, YKL202W, MNN4, PTK1, YKT6, MIA40, MST1, SDS22, ACP1, DPH2,
CNB1, PXA2, FAT3, MTR2, ASH1, SPE1, LOT5, FAS1, PRS1, RPL17A, STE3, LST4, ZRT3, NNK1, YKL169C, KKQ8, MRP49, TPK3, MCD4, PIR1, PIR3, YKL162C, KDX1, ELF1, RCN1,
APE2, RPS27A, RSM22, SRP102, YKL153W, GPM1, NNR2, MCR1, DBR1, SDH1, YKL147C, RPT1, RPC25, LTV1, MRP8, SDH3, TGL1, MRPL31, CMC1, YKL136W, APL2, OCT1, RCI50, RMA1, YKL131W,
SHE2, MYO3, PMU1, PGM1, RRN3, SSH4, YKL123W, SRP21, DGR2, OAC1, YKL118W, SBA1, YKL115C, APN1, RAD27, YKL111C, KTI12, HAP4, SLD2, YKL107W, SEG2, GFA1, APE1, YKL102C, HSL1,
YPF1, UTP11, MTC2, YKL097C, CWP2, CWP1, YJU2, YJU3, MBR1, BUD2, YKL091C, CUE2, CAB3, CYT2, MDH1, HOT13, YKL083W, RRP14, TEF4, VMA5, SMY1, PSG1, YKL076C, AAN1, MUD2,
LHS1, STB6, OSI1, YKL070W, YKL069W, NUP100, YNK1, YKL066W, YET1, YKL063C, MSN4, BLI1, FBA1, MPE1, NUP120, TMA19, OAR1, DEF1, YKL053W, ASK1, SFK1, CSE4, ELM1, ANR2, DCW1,
PRI2, MMO1, SPC42, VPS24, NFU1, PTM1, RGT1, AIM26, YKL036C, YKL033W-A, TTI1, IXR1, YKL031W, YKL030W, MAE1, TFA1, GPX1, PAN3, CDC16, MAK11, RAM2, SWD2, ATP7, PUT3, URB1,
ARC19, PRP40, CCE1, UFD4, MRT4, LAC1, CAP1, SFT1, RPL14A, DID4, PAP1, ECM9, MRPL13, MEH1, RSC4, FOX2, TOF2, FPT1, YKR012C, PRY2, YPT52, YKR015C, HEL1, YKR018C, IRS4,
VPS51, NTR2, RQT4, DBP7, RPC37, SET3, GMH1, SPO14, YKR032W, DAL80, DID2, CAF4, SPC34, KAE1, GAP1, YKR040C, UTH1, SHB17, UIP5, YKR045C, PLN1, FMP46, HFL1, DYN1, RHO4,
TRM2, RPS21A, GLG1, TIF1, UTP30, KTR2, TFA2, LAS1, OAF3, PAM17, CCP1, GPT2, BET3, MET1, YKR070W, DRE2, SIS2, YKR073C, AIM29, YKR075C, ECM4, MSA2, VPS501, TRZ1, MTD1,
RPF2, NUP133, HBS1, MRPL20, PRP16, OMA1, TVP38, TGL4, PXL1, SRL3, SRP40, PTR2, RPL40B, MLP1, PCK1, UBP11, BAS1, SKG1, SIR1, FLO10, VBA5, GEX2, YLL067C, YLL066C, YLL065W,
PAU18, AYT1, MHT1, MMP1, GTT2, YLL059C, HSU1, JLP1, YLL056C, YCT1, YLL054C, YLL053C, AQY2, COF1, LDB18, YBT1, RNP1, RPL8B, FPS1, ATG10, VPS13, UBI4, ENT4, PRP19, GRC3,
RIX7, IRC19, YLL032C, GPI13, RRT7, FRA1, TPO1, HSP104, PAU17, SSA2, POM33, HIF1, KNS1, COX19, DPS1, BPT1, EMC6, YEH1, SOF1, PSR1, COX17, DRS1, LMO1, MMM1, SPO75,
SFI1, DNM1, YLR001C, NOC3, THI73, SSL1, NSE1, PAM18, RLP24, TEN1, LOT6, GAT3, PPR1, BRE2, PML1, MEU1, POM34, PSR2, YEH2, IRC25, SDO1, IZH3, UBR2, SED5, AAT2,
RPL15A, YLR030W, YLR031W, RAD5, RSC58, SMF3, MLH2, YLR036C, PAU23, COX12, RIC1, AFB1, YLR041W, NFG1, TRX1, PDC1, FRE8, RPS0B, MLO50, EMA19, FCF2, IES3, NRS1, OSW2, SPT8,
ERG3, SHM2, REX2, FRS1, RPL22A, BUD28, BMT6, PER33, SND2, SPC3, PET309, FYV7, MEF1, RGR1, LAM6, RFU1, BUD20, RPL10, YLR076C, FMP25, SIC1, EMP46, GAL2, SRL2, EMP70,
ARP6, SMC4, CSF1, GAA1, ALT1, XDJ1, GEP5, SUL2, GIS3, IOC2, KIN2, HRT3, CHA4, ICT1, ERG27, YLR101C, APC9, CDC45, LCL2, SEN2, REX3, YLR108C, AHP1, CCW12, YLR111W,
YLR112W, AVL9, MSL5, CLF1, TML25, SRN2, YPS1, YPS3, YLR123C, YLR124W, YLR125W, YLR126C, APC2, DCN1, ZRT2, ACE2, USB1, CKI1, PDC5, SLX4, TIS11, NHA1, SLS1, RRN5, PUT1,
DPH6, ACF2, RMP1, SPE4, SMD3, PEP3, PCD1, YLR152C, ACS2, RNH203, ASP3-1, YLR156W, ASP3-3, YLR159W, ASP3-4, YLR161W, YLR162W, MAS1, PUS5, RPS31, UPS2, YLR169W, APS1, YLR171W, DPH5,
TAG1, IDP2, CBF5, RFX1, YLR177W, TFS1, YLR179C, SAM1, VTA1, SWI6, TOS4, YLR184W, RPL37A, EMG1, SKG3, PEX13, HCR1, UPS1, NCW2, NMT1, PWP1, NOP56, YLR198C, PBA1, YKE2,
COQ9, YLR202C, MSS51, QRI5, HMX1, ENT2, HRD3, SEC13, CLB4, CRR1, FRE1, CPR6, YLR217W, COA4, MSC3, CCC1, RSA3, UTP13, YLR225C, BUR2, ADY4, CDC42, YLR230W, BNA5, YLR232W,
EST1, TOP3, YLR236C, THI7, FAR10, LIP2, VPS34, CSC1, ARV1, GPN3, CDD1, ERF2, RCK2, YEF3, SSP120, YLR252W, CQD2, NDL1, YLR255C, HAP1, YLR257W, GSY2, HSP60, LCB5, VPS63,
YPT6, TMA7, RED1, RPS28B, NEJ1, BOP2, SEC22, YLR269C, CMG1, YCS4, SMD2, DBP9, YSH1, YLR279W, YLR280C, RSO55, YLR282C, PUT7, NNT1, CTS1, YLR287C, RPS30A, MEC3, GUF1, GCD7,
GSP1, YLR294C, ATP14, YLR296W, YLR297W, YHC1, ECM38, EXG1, HRI1, YLR302C, MET17, STT4, UBC12, CDA1, CDA2, IMH1, YLR311C, ATG39, MRPL15, CDC3, NKP2, YLR317W, EST2, BUD6, MMS22,
VPS65, PEX30, REC102, CHS5, JIP3, MID2, NUP2, SGD1, VRP1, YLR338W, YLR339C, RPP0, SPO77, FKS1, GAS2, RPL26A, CIS1, KAP95, DIC1, ORM2, NIT3, LUG1, BUD8, TAL1, ILV5,
ATG33, RSC2, YLR358C, ADE13, VPS38, DCR2, STE11, GRX8, YLR365W, YLR366W, RPS22B, MDM30, SSQ1, ARC18, ROM2, ELO3, VID22, YLR374C, STP3, PSY3, FBP1, SEC61, YLR379W, CSR1, CTF3,
NAM2, SMC6, IKI3, VAC14, REH1, RPS29A, STE23, CCW14, ART10, ATP10, CST9, COX8, VPS33, AFG2, SKI2, BDF1, YLR400W, DUS3, YLR402W, SFP1, SEI1, GAG1, UTP21, VIP1, CTR3,
BER1, INA1, YLR415C, YLR416C, VPS36, CDC73, YLR419W, RPN13, ATG17, SPP382, TUS1, TDA5, MAG2, YLR428C, CRN1, SEN1, ATG23, IMD3, TSR2, ECM30, DIF1, CAR2, LSM3, MRPL4, SEC39,
RPS1A, SIR3, ECM7, YLR444C, GMC2, NGK1, VMA6, RPL6B, FPR4, LEU3, SST2, FMP27, PDP3, YLR456W, NBP1, YLR458W, GAB1, YLR460C, PAU4, YLR462W, YLR463C, YLR464W, YRF1-4, YRF1-5, YML133C,
COS3, YML131W, ERO1, COX14, MSC1, RSC9, ERG13, PGA3, TUB3, PHO84, YML122C, GTR1, NDI1, YML119W, NGL3, ATR1, VAN1, TAF8, DAT1, CTK3, BUL2, ZDS2, YML108W, PML39, URA5,
SEC65, NUP188, CAC2, CUE4, TSL1, TAF13, VPS9, YML096W, RAD10, GIM5, UTP14, PRE8, RPM2, UFO1, AIM33, ALO1, TUB1, YML084W, YML082W, ATP18, TDA9, DUS1, CFF1, CPR3, BET5,
WAR1, HMG1, FPR3, RPL6A, TCB3, COG8, DAK1, POB3, ITT1, ERV41, SMA2, ORC1, TEM1, RPS1B, MFT1, PIF1, NTE1, HUG1, SML1, CMP2, IMD4, SPC2, YML053C, SUR7, GAL80,
AIM32, RSE1, GSF2, PRM6, PRP39, RRN11, CAT2, VPS71, YMD8, LFT1, CGI121, AMD1, SRC1, RAD52, USA1, TSA1, YOX1, RPS18B, YML6, RPS17A, NSE5, APT1, CVM2, OST6, YML018C,
PSP2, PPZ1, TAF11, TRM9, UBX2, ERV25, RAD33, SPT5, MRPL39, YAP1, GIS4, TRM12, GLO1, YML003W, VRL1, CDC5, MIX17, AIM34, MVP1, TAF4, YMR007W, PLB1, ADI1, HXT2, CLU1,
BUD22, ERG5, SOK2, SPO20, FMS1, UBC7, MRPL3, CSI1, PEX12, TAP42, FAR8, RSF1, YMR031W-A, HOF1, ARP9, RCH1, IMP2, MIH1, MSN2, CCS1, SUB1, YET2, ARA2, ARG80, MCM1,
IOC4, YMR046W-A, NUP116, CSM3, FAR3, STB2, STV1, BUB2, AAC1, YMR057C, FET3, SEN15, SAM37, RNA14, ARG7, RIM9, AEP1, KAR5, UBX4, AVO2, NAT4, MOT3, TVP18, ABF2, IRC21,
SDD2, RCO1, YMR075C-A, PDS5, VPS20, CTF18, SEC14, NAM7, ISF1, YMR082C, ADH3, YMR084W, SEG1, YMR086C-A, PDL32, VBA1, YTA12, NPL6, AIP1, UTP15, SNO1, YMR099C, MUB1, SRT1, LAF1,
YMR103C, YPK2, SPG4, ILV2, HFD1, EUC1, MED11, FOL3, YMR114C, ASC1, SPC24, ASI1, YMR119W-A, ADE17, RPL15B, YMR122C, PKR1, EPO1, STO1, DLT1, ECM16, POM152, DPI35, RRB1, JLP2,
REC114, ERG29, GID8, GAT2, PSO2, CIN4, RIM11, SIP5, YMR141C, RPL13B, FDO1, NDE1, TIF34, LDO45, LDO16, SWP1, YIM2, YIM1, NUP53, YMR153C-A, RIM13, YMR155W, TPP1, AIM36, MRPS8,
YMR158C-A, ATG16, CVM1, HLJ1, DNF3, INP2, MSS11, PAH1, MME1, MLH1, CEP3, ALD3, ALD2, EAR1, HOT1, YMR172C-A, DDR48, YMR173W-A, PAI3, SIP18, ECM5, MMT1, SPT21, CTL1, YMR181C,
RGM1, SSO2, ADD37, RTP1, YMR187C, MRPS17, GCV2, SGS1, SPG5, MRPL24, YMR193C-A, RPL36A, YMR194C-A, ICY1, YMR196W, VTI1, CIK1, CLN1, ROT1, RAD14, ERG2, TOM40, INP1, PFK2, YMR206W,
ERG12, YMR209C, MGL2, DML1, EFR3, CEF1, SCJ1, GAS3, SKY1, GUA1, TRS130, ESC1, ERG8, FMP42, FSH2, UBP8, MRE11, MRPL44, ORA1, TAF7, RRP5, RPS10B, PEP5, FUS2, TRI1,
RNH1, RNA1, TAF9, BCH1, DFG5, RNT1, CUS1, YHM2, RPL20A, ZRC1, ADG3, COA6, YMR245W, GAD1, GTO3, HOR7, MLO1, YMR253C, YMR254C, GFD1, COX7, PET111, ROY1, TRM732, TIF11,
TPS3, YMR262W, SAP30, CUE1, YMR265C, RSN1, PPA2, PRP24, TMA23, RRN9, URA10, SCS7, ZDS1, RCE1, BUL1, DSK2, FCP1, PRM15, ATR2, CAT8, GPI12, RIT1, YKU70, NGL2, MRPL33,
DSS1, HSH155, ABZ2, HAS1, YMR290W-A, TDA1, GOT1, HER2, JNM1, YMR294W-A, GSR1, LCB1, PRC1, LIP1, ADE4, ATM1, YME2, ADH2, UBP15, YMR304C-A, FKS3, YMR306C-A, NIP1, GLC8, ELP6,
TGL3, PRE5, YMR315W, DIA1, YMR316C-A, YMR316C-B, ADH6, FET4, YMR320W, YMR321C, SNO4, YMR324C, PAU19, YRF1-6, YNL338W, YNL337W, COS1, DDI2, SNO2, THI12, AAD14, RPD3, PEX6, MDJ2, EGT2,
PFA3, FIG4, YNL324W, LEM3, KRE1, VNX1, ABH1, YNL319W, HXT14, PHA2, ATP11, DAL82, EMW1, RFA2, SKP2, ZIM17, STB1, KRI1, MCK1, MRPS18, YPT11, YNL303W, RPS19B, RPL18B, TOS6,
CLA4, MON2, YNL296W, MRX6, RIM21, MSB3, PUS4, MID1, PCL1, CAF40, SEC21, YNL285W, MRPL10, WSC2, HCH1, ERG24, PRM1, CAF120, MET2, YNL276C, BOR1, GOR1, SEC2, BNI1, ALP1,
BSC4, LYP1, PIK1, YNL266W, IST1, PDR17, YIF1, POL2, ORC5, LTO1, DSL1, SIP3, FOL1, GIS2, RTC4, TEX1, MRPL17, NRD1, MPA43, CRS1, VPS75, CWC25, SUI1, SLA2, ATG2,
ZWF1, NAR1, LAP3, KEX2, YTP1, SIN4, YNL235C, YNL234W, BNI4, CSL4, ELA1, URE2, YNL228W, JJJ1, YNL226W, CNM67, SQS1, ATG4, SSU72, POP1, ADE12, ALG9, MGS1, PPN2, RAP1,
IES2, RRG9, VID27, MRX7, MER1, SSB2, YNL208W, RIO2, RTT106, YNL205C, SPS18, YNL203C, SPS19, PSY2, NNR1, GCR2, YNL198C, WHI3, YNL195C, YNL193W, CHS1, DUG3, YNL190W, SRP1, KAR1,
SWT21, UBP10, MRPL19, YNL184C, NPR1, IPI3, RHO5, YNL179C, RPS3, MRPL22, TDA7, NOP13, YNL174W, MDG1, YNL171C, YNL170W, PSD1, FMP41, SKO1, BNI5, YNL165W, IBD2, RIA1, RPL42A, CBK1,
YGP1, ASI2, PGA1, IGO1, NSG2, CUZ1, YCK2, GIM3, INN1, RPC31, YNL150W, PGA2, ALF1, LSM7, YNL146W, MFA2, MPF1, YNL143C, MEP2, AAH1, YNL140C, THO2, SRV2, NAM9, EAF7,
FPR1, YNL134C, FYV6, KRE33, TOM22, CPT1, NRK1, TEP1, FAR11, SPC98, ESBP6, NAF1, NMA111, TOM70, YNL120C, DCP2, DMA2, YNL115C, YNL114C, RPC19, DBP2, CYB5, YNL109W, YNL108C, YAF9,
INP52, POL1, AVT4, OCA1, PHO23, YNL095C, APP1, YNL092W, NST1, RHO2, YNL089C, TOP2, SNN1, MKT1, END3, SAL1, PMS1, SWS2, EOS1, TPM1, NIS1, APJ1, MKS1, MLF3, MSK1,
RNH201, LAT1, TOM7, RPL16B, FKH2, RPL9B, SUN4, AQR1, YDJ1, MTQ1, GCD10, NOP2, ARP5, YNL058C, YNL057W, OCA2, POR1, VAC7, MSG5, COX5A, COG5, SNI445, ALG11, SLM2, YNL046W,
LAP2, YIP3, YNL043C, BOP3, COG6, YNL040W, BDP1, IDH1, NCE103, BCL1, YNL034W, YNL033W, SIW14, HHT2, HHF2, KTR5, YNL028W, CRZ1, SSN8, EFM6, FAP1, HDA1, ARK1, YNL019C, YNL018C,
PUB1, PBI2, HEF3, YNL013C, SPO1, YNL011C, PYP1, SIS1, LST8, MRP7, HRB1, PET8, RLP7, DOM34, CIT1, RPC34, SWM2, YNR005C, VPS27, LRO1, NRM1, CSE2, PRP2, URK1, YNR014W,
SMM1, TIM23, RCF2, ATP23, YNR021W, MRPL50, SNF12, MPP6, YNR025C, BUD17, CPR8, ZNG1, SSK2, PPG1, HUB1, ABZ1, SOL1, ARC35, MRPS12, RSM19, DBP6, ZRG17, COQ2, YNR042W, AGA1,
PET494, TRM112, FPK1, YNR048W, MSO1, LYS9, BRE5, POP2, ESF2, HOL1, BIO5, BIO4, BIO3, MNT4, FRE4, YNR061C, PUL3, PUL4, YNR064C, YNR065C, YNR066C, DSE4, YNR068C, BSC5, PDR18,
YNR071C, HXT17, MAN2, AIF1, COS10, PAU6, YNR077C, YOL166C, BDS1, YOL163W, YOL162W, PAU20, YOL160W, CSS3, ENB1, IMA2, HXT11, HPF1, ZPS1, YOL153C, FRE7, GRE2, YOL150C, DCP1, SPT20,
PEX11, PSF3, CTR9, RIB4, RRP40, PPM2, ARG8, RTC1, BSC6, PFK27, MED7, YOL134C, HRT1, GAS4, YOL131W, ALR1, VPS68, YGK3, RPL25, TRM13, TRM11, SMF1, RPS19A, RPL18A, MCH4,
YOL118C, RRI2, MSN1, PAP2, PTH4, MDY2, SHR5, ZEO1, INO4, YOL107W, YOL106W, WSC3, NDJ1, ITR2, TPT1, IZH4, YOL099C, WRS1, COQ3, HMI1, TRM10, YPQ1, SPO21, MSH2, HAL9,
MPD2, DUF1, ADH1, YOL085C, PHM7, ATG34, ATG19, IRA2, REX4, YOL079W, ATP19, BRX1, MDM20, YOL075C, DSC2, THP1, SDH5, NBA1, NUF2, HST1, RTG1, RIB2, INP54, MET22, CRT10,
APM4, PRS5, MAM3, GPD2, ARG1, YOL057W, GPM3, THI20, PSH1, AIM39, DDR2, SPE2, GAL11, YOL050C, GSH2, RRT8, YOL046C, PSK2, PEX15, NTG2, NGL1, NOP12, RPP2A, PRE6, YOL037C,
YOL036W, YOL035C, SMC5, MSE1, OPI10, SIL1, GAS5, YOL029C, MIM1, LAG2, YOL024W, IFM1, TSR4, DIS3, TAT2, TOS7, TLG2, ESC8, IRC10, YOL014W, HRD1, PLB3, RCL1, MDM12, COQ10,
CSI2, TOP1, RPB11, SIN3, PFA4, IZH2, PHO80, RRP6, ALG6, YSP3, UTP23, DNL4, TSR3, SGT2, SLG1, YOR008C-A, TIR4, AUS1, YOR012W, YOR013W, RTS1, YOR015W, ROD1, YOR019W, HSP10,
DDL1, AHC1, YOR024W, BUB3, STI1, CIN5, YOR029W, DFG16, CRS5, HMS1, EXO1, AKR2, SHE4, PEP12, CYC2, HIR2, CKB2, GLO4, YOR041C, CUE5, IRC23, TOM6, DBP5, STD1, RAT1,
RSB1, YOR050C, ETT1, TMC1, VHS3, YOR055W, SGT1, ASE1, LPL1, SLD7, YOR062C, YNG1, CYT1, MSA1, ALG8, VPS5, VAM10, GYP1, NRT1, YOR072W, SGO1, CDC21, UFE1, SKI7, RTS2,
DIA2, TGL5, YOR082C, WHI5, LPX1, OST3, TCB1, YVC1, VPS21, TMA46, CMR2, ARF3, RKI1, RPS7A, YOR097C, NUP1, KTR1, CRC1, RAS1, YOR102W, OST2, PIN2, VAM3, RGS2, TFC7,
YOR111W, CEX1, AZF1, CIM1, TRS33, RTC5, GCY1, YOR121C, PFY1, UBP2, CAT5, IAH1, RGA1, ADE2, AFI1, ORT1, YOR131C, VPS17, EFT1, BAG7, IRC14, SIA1, RUP1, YOR139C, SFL1,
ARP8, LSC1, THI80, ELG1, YOR146W, MDM32, SPP2, SMP3, MRPL23, RPB2, PDR5, SLP1, ISN1, PUP1, PET123, SME1, MTR10, PNS1, YRR1, GET4, SWT1, RPS28A, GLN4, YOR170W, DCS2,
MED4, ALE1, HEM15, MPC54, GAC1, SYC1, DCI1, LAS17, RPS30B, FYV12, SER1, GSP2, YOR186W, TUF1, IES4, ULS1, THI72, PEX27, TOA1, SLK19, MCA1, YOR199W, YOR200W, MRM1, HIS3,
YOR203W, DED1, GEP3, NOC2, RET1, NPT1, MGM1, STE4, SAS5, SPR2, AIM41, RUD3, RFC1, YOR218C, RCN2, MCT1, ODC2, DSC3, YOR225W, ISU2, MCP1, WTM2, WTM1, MKK1, MGE1,
KIN4, RPL33B, IRC13, DFR1, YOR238W, ABP140, MET7, SSP2, ESA1, ENV9, SRL1, YOR248W, APC5, CLP1, TUM1, TMA16, NAT5, SEC63, OSW1, HNT3, RPT4, GCD1, GPN2, YOR263C, DSE3,
RBL2, PNT1, HRK1, VPH1, FSF1, YTM1, TPO4, MOD5, RIM20, CAF20, YOR277C, HEM4, RFM1, FSH3, YOR282W, YOR283W, HUA2, RDL2, MPD1, YOR289W, SNF2, YPK9, YOR292C, RPS10A, RRS1,
UAF30, YOR296W, TIM18, MUM3, BUD7, YOR300W, RAX1, YOR302W, ISW2, MCH5, SLY41, SNU66, YOR309C, NOP58, DGK1, RPL20B, SPS4, YOR314W, SFG1, COT1, FAA1, YOR318C, HSH49, GNT1, LDB19,
PRO2, FRT1, MYO2, SNC2, PDR10, SCD5, YOR331C, VMA4, YOR333C, ALA1, TEA1, YOR338W, UBC11, RPA43, RPA190, YOR343C, TYE7, YOR345C, REV1, PYK2, PUT4, CIN1, MEK1, TFB6, SOG2,
MSC6, GDS1, CIR2, SNX3, VTS1, PDE2, PRT1, PRE10, PIP2, YOR364W, YOR365C, SCP1, RPS12, MRS6, GPB1, NDD1, NUD1, ALD4, GDH1, YOR376W, AMF1, FRE3, FIT2, FRE5, YOR385W,
PHR1, YOR387C, FDH1, YOR389W, FEX1, HSP33, YOR392W, ERR1, PAU21, YRF1-7, PAU22, ERR2, HSP32, FEX2, YPL277C, SAM3, SAM4, PBI1, ATP15, MDL2, KAR9, ACM1, DIP5, YPL264C, YPL261C,
APM1, THI21, CLN2, BBP1, HFI1, VIK1, YPL251W, ATG41, RPL36B, GYP5, GAL4, YPL247C, RBD2, YPL245W, HUT1, SRP68, IQG1, CIN2, YAR1, YPL238C, SUI3, ENV7, VMA11, SSO1, FAS2,
USV1, YPL229W, ALG5, NEW1, MMT2, GRE1, FMP40, FLC1, SAR1, BMS1, YPL216W, CBP3, LEA1, PUS1, NIP7, SRP72, IPL1, RKM1, TYW1, PGC1, YPL205C, HRR25, TPK2, AFT2, YIG1,
CSM4, ETL1, YPL197C, OXR1, APL5, DDC1, RSA1, PRM3, MIY2, NAB3, GUP2, POS5, MF(ALPHA)1, UIP4, YPL185W, MRN1, RTC6, RTT10, YPL182C, TCO89, PPQ1, CBC2, CUP9, TRE1, MRPL40,
OYE3, DAP1, MEX67, MRX4, REV3, ATG29, SET6, MLH3, SVS1, BEM4, CDC60, PET20, AIM44, TGS1, PRM4, KIP2, RAD53, RRD2, PRP46, YPL150W, ATG5, PPT2, NOP53, KES1, POC4,
RPL33A, YPL142C, MKK2, UME1, SPP1, GIP3, YPL136W, ISU1, ODC1, RDS2, COX11, RPL5, SPO19, TAF14, TBF1, NAN1, KAP120, SPC29, RNY1, TFB2, MEI5, VPS30, DBP1, MRP51, IDI1,
HOS3, BEM3, YPL114W, PEX25, CAR1, GDE1, CQD1, YPL108W, DPC25, SSE1, SYH1, MSD1, FMP30, YPL102C, ELP4, ATG21, INA17, MGR2, MSY1, PNG1, EEB1, SEC62, NOG1, SSU1, GLR1,
RPS6A, RLM1, YPL088W, YDC1, SEC16, BRO1, MOT1, RPS9A, RPL21B, ATP4, YPL077C, GCR1, YTA6, YPL073C, YPL071C, MUK1, BTS1, YPL068C, HTC1, RGL1, VPS28, CWC27, YPL062W, ALD6, MFM1,
PDR12, SUR1, LGE1, LEE1, KTR6, OAZ1, ARL3, MNN9, DIG1, CAM1, SGF11, ELC1, VPS16, YPL044C, NOP4, SSN3, ISM1, YPL039W, MET31, EGD1, PMA2, YPL035C, SRL4, SVL3, PHO85,
TRM44, SUV3, ERG10, SMA1, SKS1, YPL025C, RMI1, MET12, RAD1, ECM23, ULP1, VTC3, IRC15, SWI1, HST2, CIP1, MRPS16, RRP12, TAF3, RET3, RQC2, CHL1, TFC8, NCR1, AEP3,
ULA1, SNF8, HAT1, CIT3, PDH1, YPR002C-A, YPR003C, AIM45, HAL1, ICL2, SUT2, RPA135, YPR012W, CMR3, YPR014C, YPR015C, DSS4, RLF2, MCM4, ATP20, AGC1, SDD4, EAF3, YME1, ATH1,
APL4, CSR2, NTO1, ARP7, ERV2, IRC16, YPR039W, TIP41, TIF5, PUF2, RPL43A, YPR044C, THP3, MCM16, MSF1, TAH18, ATG11, YPR050C, MAK3, YPR053C, SMK1, SEC8, TFB4, BRR1, YMC1,
JID1, FCY1, YPR063C, YPR064W, ROX1, UBA3, ISA2, HOS1, MED1, YPR071W, NOT5, LTP1, OPY2, YPR076W, YPR078C, MRL1, TEF1, GRS2, MDM36, YPR084W, SUA7, VPS69, SRP54, YPR089W, YPR090W,
NVJ2, YPR092W, ASR1, RDS3, SYT1, YPR096C, LEC1, TMH18, YPR099C, MRPL51, RPL11A, PRE2, FHL1, ISR1, YTH1, RPN7, GLD1, RPC40, DBF20, MRD1, PIS1, ALE2, RGC1, RRG8, HOB2,
MRI1, CLB2, CLB5, THI22, AXL1, CTR1, YLH47, YPR126C, YPR127W, ANT1, YPR130C, NAT3, SPN1, TOM5, MSS18, CTF4, YPR136C, RRP9, MEP3, LOA1, TAZ1, KAR3, YPR142C, RRP15, NOC4,
ASN1, YPR146C, YPR147C, YPR148C, NCE102, YPR150W, SUE1, URN1, MAY24, PIN3, TDA6, CUR1, KRE6, GPH1, SGV1, ORC4, TIF3, MMS1, RHO1, MRP2, MET16, NUT2, JIP5, YPR170C, BSP1,
YPR172W, VPS4, CSA1, DPB2, BET2, YPR177C, PRP4, HDA3, AOS1, SEC23, SMX3, DPM1, GDB1, ATG13, PZF1, SKI3, RPC82, QCR2, AQY1, HPA2, OPT2, YPR195C, YPR197C, ARR1, ARR2,
ARR3, YPR202W, YPR203W, GPB2, YAL045C, YBL055C, TOD6, YBL053W, SAS3, PIN4, SEC17, MOH1, RRT1, EDE1, COR1, YBL044W, ECM13, FUI1, PRE7, ERD2, URA7, MRPL16, APL3, YBL036C, POL12,
STU1, SHE1, PET9, APN2, PEP1, FUS3, GAL7, GAL10, GAL1, CDS1, RPL4A, YBR032W, KHA1, TOK1, SRS2, GWT1, DPB11, SIP4, ARG3, TRL1, YJL086C, EXO70, ALY2, TAX4, IML2,
SCP160, PRY1, PRY3, ICS3, NET1, APQ13, SMC3, JEM1, PSF2, ARG2, UTP18, YJL068C, YJL067W, MPM1, DLS1, YJL064W, MRPL8, NUP82, BNA3, YHC3, BIT61, IKS1, ZAP1, TIM54, PEP8,
TDH1, IRC8, MTR4, CHM7, RTT101, AIM22, SDH9, GYP6, YJL043W, MHP1, NSP1, NUP192, LOH1, IRC18, SNX4, TAD2, HCA4, MAD2, VPS53, NFT1, YKR104W, YLL017W, YPL276W, FDH2, YPR204W,
YBR219C, YCL019W, YCL075W, YDR034C-D, YDR098C-B, YDR098C-A, YDR170W-A, YDR210C-C, YDR210W-A, CSH1, YDR261C-C, YDR316W-B, YDR316W-A, YDR365W-A, LYS20, YER160C, YEL076C, YER138C, YER137C-A, YER159C-A, YFL002W-A, YGR161C-D, YGR027W-B, YGR038C-A, YGR038C-B,
YGR027W-A, YGR109W-B, YGR109W-A, YGR161C-C, YIL171W, YIL080W, YJR027W, YJR028W, YJL114W, YJR026W, YLR157C-B, LYS21, YLR157C-A, YLR227W-B, YLR227W-A, YLR256W-A, YLR410W-A, YML045W, YML039W, YML040W, YMR045C, GIP2, YNL284C-A, YNL284C-B, YOL103W-B,
YOL103W-A, MIP6, YOR142W-A, YOR343W-B, YOR343W-A, YPL257W-A, YPL257W-B, YPR158C-D, YPL060C-A, YPR137C-B, YPR137C-A, YPR158C-C, YPR158W-A, AAP1, YCL020W, YDR210C-D, YDR210W-B, YDR261C-D, YDR261W-A, YDR261W-B, YFL002W-B, YGR161W-A, YGR161W-B, YHR214C-B, YHR214C-C,
YJR029W, YLR410W-B, YML045W-A, YMR046C, YMR051C, YNL054W-B, YOR192C-B, YPR158W-B

Microarray analysis - wt vs TF mutant (indirect evidence; Carrillo 2012, PMID 22438580). Strain W303. Condition: 90 min of Met4 induction. Genes positively regulated (33):
SEO1, SUL1, RAD59, MET32, MXR1, MET6, MET10, FMO1, GND1, SOA1, YIL165C, NIT1, MET28, OPT1, GSH1, MET3, MET5, HOM6, PTR2, HSU1, JLP1, YLL056C, YCT1, SUL2, TAL1,
GRX8, BDS1, YOL163W, YOL162W, MET22, FIT3, ATG41, MET16
